Curated chemical-gene interactions, Comparative Toxicogenomics Database
Organism: Homo sapiens

The compound results in increased expression of mRNA:
- CYP24A1 (PMID 7530193)

Effects on cell and tissue processes:
- the compound results in decreased cell cycle, in HL-60 Cells (PMID 10465025)
- the compound results in increased cell differentiation, in HL-60 Cells (PMID 10465025)
- the compound results in decreased cell population proliferation, in Prostate, Cell Line, Tumor (PMID 7530193)

Compound: 1,25-dihydroxy-16-ene-vitamin D3 (MeSH C087630)
